Fibroblast growth factor 4 (gene FGF4, UniProt P08620, HMDBP10727, locus 11q13.3); also called FGF-4, HBGF-4, HST, HST-1, HSTF-1, Heparin secretory-transforming protein 1, Heparin-binding growth factor 4, Transforming protein KS3

Organism: Homo sapiens
Location: Secreted (Potential)
General function: Involved in growth factor activity
Specific function: Can transform NIH 3T3 cells from a human stomach tumor (hst) and from karposi's sarcoma (KS3). It has a mitogenic activity
Domains: FGF (PF00167)

Associated metabolites:
Heparin; Pentosan Polysulfate (PMID 1279186, 8738610, 1708834)

Gene Ontology:
Function: growth factor activity; receptor binding; protein binding; binding

References:
PMID 2959959, PMID 2953031, PMID 2957062, PMID 11486033